Slc30a9 (MGI:MGI:1923690)
Organism: Mus musculus
Type: Gene Ontology causal activity model

Annotated activities:
- Slc30a9 has chromatin binding [PMID 15988012]
- Slc30a9 acts causally upstream of or within positive regulation of transcription by RNA polymerase II [PMID 15988012]
- Slc30a9 has nuclear receptor binding; input Ar [PMID 15988012]
- Slc30a9 has nuclear receptor binding; input Ncoa2 [PMID 15988012]
- Slc30a9 has nuclear receptor binding; input Esr1 [PMID 15988012]
- Slc30a9 has transcription coactivator activity [PMID 15988012]
Other statements:
- Slc30a9 (located in cytoplasm) [PMID 11906820]
- Slc30a9 (located in nucleus) [PMID 11906820]